Resistance to RAF inhibitors in melanoma
Mechanisms of resistance to RAF inhibitors in melanoma. Andrew E. Aplin, et al. J Invest Dermatol. 2011 Sep;131(9):1817-1820. PMC3156870, Figure 1

Resistance to RAF inhibitor (i) blockade of signaling through the MEK-ERK1/2 pathway can occur via acquired mutation in N-RAS (Q61K or Q61R) or up-regulation of receptor tyrosine kinases (RTK). These mechanisms enhance RAS activity, which promotes C-RAF dimerization and activation. MEK-ERK1/2 pathway activation can also occur through mutations in the B-RAF target, MEK1 (P124L), and via up-regulation of the MAP3K, Cot1. Activation of the parallel PI-3 kinase-Akt pathway is promoted by loss of PTEN expression/activity often through mutation and up-regulation of RTKs including IGF-1R and possibly PDGFRβ. Re-activation of the ERK1/2 pathway and PI-3K-Akt signaling promote G1/S cell cycle events including cyclin D1 up-regulation and down-regulation of the cyclin-dependent inhibitor, p27Kip1. Additionally, these pathways promote survival events by promoting expression of the anti-apoptotic protein, Mcl-1, as well as down-modulating levels of the pro-apoptotic BH3-only proteins, Bim-EL and Bmf. Alterations in the expression of these cell cycle and survival proteins may also promote resistance to RAF inhibitors.

Text mining of the figure suggests these Homo sapiens genes: PDGFRB, IGF1R, BRAF, PTEN, AKT3, CCND1, BMF
